# PLCG2 (phospholipase C gamma 2)

Organism: Homo sapiens
Source: iPTMnet

Substrates (phosphorylation sites) (1):
- CDKN1A (cyclin dependent kinase inhibitor 1A): S146 (SIGNOR); PMID 31575057
